Organism: Homo sapiens

Regulation collected from pathway and interaction resources:
- ADRM1+PSMA1+PSMA2+PSMA3+PSMA4+PSMA5+PSMA6+PSMA7+PSMB1+PSMB2+PSMB3+PSMB4+PSMB5+PSMB6+PSMB7+PSMC1+PSMC2+PSMC3+PSMC4+PSMC5+PSMC6+PSMD1+PSMD11+PSMD12+PSMD13+PSMD14+PSMD2+PSMD3+PSMD4+PSMD6+PSMD7+PSMD8+SEM1 complex inhibits [this complex] [SIGNOR; PMID 15571818]

Target: Q80H93+UBA52
Identifier: complex of P62987_Q80H93